One subsystem of Parageobacillus thermoglucosidasius NCIMB 11955 genome-scale model (BioModels BIOMD0000001084), a genome-scale metabolic model of Parageobacillus thermoglucosidasius: 4 reactions and 6 genes.

1. acetyl-CoA:propanoyl-CoA 2-C-acetyltransferase, EC 2.3.1.9, 2.3.1.16
   CoA + 2-Methylacetoacetyl-CoA -> Acetyl-CoA + Propanoyl-CoA  (cytosol)
   Genes: RTMO00176 or RTMO02611 or RTMO02305 or RTMO03780 or RTMO01628
   Rhea 30719; KEGG R00927; MetaNetX MNXR95195

2. Acetyl-CoA:acetyl-CoA C-acetyltransferase, EC 2.3.1.9
   2 Acetyl-CoA + H+ <-> CoA + Acetoacetyl-CoA  (cytosol)
   Genes: RTMO01628 or RTMO00176
   Rhea 21036; KEGG R00238; MetaNetX MNXR95194

3. butanoyl-CoA:acetyl-CoA C-butanoyltransferase, EC 2.3.1.9, 2.3.1.16
   Butanoyl-CoA + Acetyl-CoA <-> CoA + 3-Oxohexanoyl-CoA  (cytosol)
   Genes: RTMO02611 or RTMO00176 or RTMO02305 or RTMO01628 or RTMO03780
   Rhea 31111; KEGG R01177; MetaNetX MNXR95196

4. (S)-3-hydroxy-3-methylglutaryl-CoA acetoacetate-lyase (acetyl-CoA-forming), EC 4.1.3.4
   (S)-3-Hydroxy-3-methylglutaryl-CoA -> Acetoacetate + Acetyl-CoA + H+  (cytosol)
   Genes: RTMO03337
   Rhea 24404; KEGG R01360; MetaNetX MNXR106950

Genes: RTMO01628, RTMO00176, RTMO02611, RTMO02305, RTMO03780, RTMO03337

Subsystem: 00072 - Synthesis and degradation of ketone bodies